A human gene variant entry

[Variations]
mutations; OmimVar: 605380

[Networks]
Hormone/cytokine signaling (nt06325)

[Diseases]
Familial tumoral calcinosis (H01193)

The variant described above: FGF23 mutation
KEGG variant 8074v1, Homo sapiens
Type: Loss of function
Gene: FGF23  fibroblast growth factor 23 precursor

[References]
Benet-Pages A et al. An FGF23 missense mutation causes familial tumoral calcinosis with hyperphosphatemia. Hum Mol Genet 14:385-90 (2005) doi:10.1093/hmg/ddi034
